Automatic matches of the figure's words to Homo sapiens gene names (unchecked): SMAD4, SMAD9, PGF, VEGFB, SMAD7, VEGFA, VEGFC, TGFB3, VEGFD, NRAS, PIK3R6, SMAD6, PIK3CD, KRAS, HRAS, SMAD3, MAPK1, SMAD1, PIK3CG, SMAD2, PIK3CB, PIK3CA, PIK3R3, TGFB2, MAPK3, PIK3R5, PIK3R4, SMAD5, TGFB1

Caption: Hypothetical pathway for transforming growth factor-ß (TGF-ß)-induced glomerular basement membrane (GBM) thickening, mesangial matrix expansion, podocyte loss, podocyte proliferation, and epithelial-mesenchymal transition (EMT) by podocytes in progressive podocyte disease. CTGF connective tissue growth factor, ERK extracellular signal-regulated kinase, ILK integrin-linked kinase, PI3K phosphatidyl inositol-3-kinase, VEGF vascular endothelial growth factor
Paper: Mechanisms and consequences of TGF-ß overexpression by podocytes in progressive podocyte disease. Hyun Soon Lee. Cell Tissue Res. 2012 Jan;347(1):129-140. PMC3250617, F2
Pathway figure: Mechanisms and consequences of TGF-ß overexpression by podocytes in progressive podocyte disease.
